Orcinol degradation pathway (EAWAG Biocatalysis/Biodegradation Database)

Benzene compounds with dihydroxylated rings, e.g. catechol (1,2-benzenediol) and hydroquinone (1,4-benzenediol), are important intermediates in bacterial catabolism of aromatic compounds. The bacterial catabolism of orcinol (5-methyl-1,3-benzenediol) can be used as a model for the metabolism of other members of the resorcinol (1,3-benzenediol) compound family. This family includes many commercially-important compounds; for example, 4-hexylresorcinol is used medicinally as a topical antiseptic.
This pathway is based on Chapman and Ribbons (1976).
Organisms known to start this pathway: Pseudomonas putida.

Reactions in order from the starting compound:
1. orcinol hydroxylase (EC 1.14.13.6): Orcinol + NADH + O2 => 2,3,5-Trihydroxytoluene + NAD+ + OH-; rule bt0064: 1-Hydroxy-4-unsubstituted benzenoid to 1,4-Dihydroxybenzenoid derivative; reference: Chapman PJ, Ribbons DW. J Bacteriol (1976) 125(3): 975-84.
2. trihydroxytoluene dioxygenase (EC 1.13.11.-): 2,3,5-Trihydroxytoluene + O2 => 2,4,6-Trioxoheptanoate; rule bt0008: vic-Dihydroxybenzenoid to extradiol ring cleavage; rule bt0044: Enol to Keto; rule bt0044: Enol to Keto; reference: Chapman PJ, Ribbons DW. J Bacteriol (1976) 125(3): 975-84.
3. trioxoheptanoate hydrolase (EC 3.7.1.-): 2,4,6-Trioxoheptanoate + H2O => Acetylpyruvate + Acetate; reference: Chapman PJ, Ribbons DW. J Bacteriol (1976) 125(3): 975-84.
4. acetylpyruvate hydrolase (EC 3.7.1.6): Acetylpyruvate + H2O => Acetate + Pyruvate; rule bt0352: 1-Methyl-2-oxo derivative to Acetate + RH; reference: Davey JF, Ribbons DW. J Biol Chem (1975) 250(10): 3826-30.

Text map:
                  Orcinol
            Pseudomonas putida
                     |
                     |
                     | orcinol hydroxylase
                     |
                     |
                     v
           2,3,5-Trihydroxytoluene
                     |
                     |
                     | 2,3,5-trihydroxytoluene 1,2-dioxygenase
                     |
                     |
                     v
           2,4,6-Trioxoheptanoate
                     |
                     |
                     | 2,4,6-trioxoheptanoate hydrolase
                     |
                     |
                     v
               Acetylpyruvate + Acetate
		     |
		     |
		     | acetylpyruvate hydrolase
		     |
		     |
		     v
          Pyruvate   +   Acetate
              |             |
              |             |
              |             |
              |             |
              |             |
              |             |
              v             v
        Intermediary   Intermediary
         Metabolism     Metabolism
           (KEGG)         (KEGG)